variediene biosynthetic gene cluster (FunBGCs FBGC00425)

Organism: Aspergillus brasiliensis CBS 101740
Core enzymes: chimeric TS

Genes, in cluster order
- AbVS (ASPBRDRAFT_675371; OJJ72250.1): terpene synthase AbVS

References: PMID 31476106, doi:10.1002/cbic.201900462